Pathway figure: Enrichment by Gene Ontology (GO) and pathway terms were visualized using the ClueGO/CluePedia plugin from Cytoscape
Paper: Proteomic Profiling of Extracellular Vesicles Reveals Potential Biomarkers for Helicobacter pylori Infection and Gastric Cancer. Phawinee Subsomwong, et al. Helicobacter. 2025 Mar 03;30(2). PMC11876490, F3
Possible Homo sapiens genes, matched automatically to the figure's text: EEF1G, RCC2, DNM1L, H3-7, TUBB, USP9X, COPZ1, UBA3, PPP1CA, SNX27, TJP1, VPS35, NARS1, H2AC20, TLN1, H2AJ, RAB10, ARL8B, CSTF2, QARS1, NCBP2, EEF1A1, PPP2R1A, NAPG, INF2, ATP6V0D1, H2AC12, ACTB, TARDBP, DLG1, ACTG1, GFPT1, AP3B1, PSPC1, EEF1E1, LIMS1, H2AC7, EIF4A3, GARS1, RAN, PPP2R2A, EIF5, IARS1, SH3GL1, RAB22A, RAB5B, PEAK1, H2AC19, HDAC1, PAFAH1B1, H2AC14, EEF1A1P5, TRNT1, GNA13, COPS6, CTSD, IGF2R, MACF1, DDX39B, YIPF6, RTCB, PPA2, SND1, ARF5, COPS4, H2AC17, GALNT2, TRAPPC5, PAPSS1, CUL3, ESRP1, SRSF9

Caption: Enrichment by Gene Ontology (GO) and pathway terms were visualized using the ClueGO/CluePedia plugin from Cytoscape. (A) The biological process (BP), molecular function (MF), and cellular component (CC) of DEGs PPI network of AGSEVs‐Tx30a and AGSEVs‐NI are shown. (B) The REACTOME pathway. The enrichment shows only significant GO terms and pathways (p < 0.05). The node color indicates the specific functional class that they are involved in. The colors represent various BP, MF, CC, and molecular pathways involved in the enrichment analysis of identified DEGs. The bold fonts indicate the most important functional GO terms and name of signaling pathway of each group. The names of the DEGs involved in each group are displayed in red font. The DEGs related to gastric cancer were shown in the black block
